Neural Regulation of Lacrimal Gland Secretory Processes: Relevance in Dry Eye Diseases
Neural Regulation of Lacrimal Gland Secretory Processes: Relevance in Dry Eye Diseases. Darlene A. Dartt. Prog Retin Eye Res. ;28(3):155-177. PMC3652637, Figure 12

The muscarinic, cholinergic Ca2+/protein kinase C-dependent signaling pathway is illustrated here as an example of the EGF and α1D-adrenergic signaling pathways. VIP stimulated increase in cAMP is illustrated as an example of mechanisms that increase cAMP. VIP released from parasympathetic nerves binds to its receptors (VIPACR1 and 2) and activates adenylyl cyclase (AC) to increase cellular levels of cAMP. cAMP activates protein kinase A (PKA) that inhibitis activation of p44/p42 mitogen-activated protein kinase (MAPK) by cholinergic agonists. Cholinergic agonists, through increasing the intracellular [Ca2+] and activate protein kinase C (PKC), activate the non-receptor tyrosine kinases Pyk2 and Src to activate MAPK. Gαs-stimulatory guanine nucleotide-binding protein, PDE-cAMP-dependent phosphodiesterase, Ras, Raf-mitogen-activated protein kinase kinase kinase, MEK-mitogen-activated protein kinase kinase.
